iECSP_1301: Histidine metabolism
Organism: Escherichia coli O157:H7 str. TW14359
1 reaction.

1. Urocanase (URCN), EC 4.2.1.49
   H2O + Urocanate → 4-Imidazolone-5-propanoate  (cytosol) Closed in the default model.